Organism: Homo sapiens

Regulation collected from pathway and interaction resources:
- E2F4 (Transcription factor E2F4) regulates transcription of [this gene product] [HTRIdb; PMID 17531812]
- Binding partners, no direction known: BBS1 [HINT, IntAct; PMID 17574030, 22500027, 33961781]; BBS7 [HINT, IntAct; PMID 17574030, 20080638, 22500027, 33961781]; BBS9 [HINT, IntAct; PMID 17574030, 20080638, 22139371, 22500027, 29039417]; MDFI [HuRI, InnateDB, IntAct; PMID 25416956, 32296183]; PSME3 [HPRD, HuRI, InnateDB, IntAct, SPIKE; PMID 16189514, 25416956, 32296183, 16713569]

Intercellular roles and location: intracellular

Target: BBS2
Identifier: Q9BXC9
Protein name: BBSome complex member BBS2